Bglap2 (MGI:MGI:88157)
GO-CAM causal activity model. Organism: Mus musculus.

Annotated activities:
- Bglap2 has hydroxyapatite binding [PMID 17693256]
- Bglap2 acts causally upstream of or within cellular response to insulin stimulus [PMID 17693256]
- Bglap2 acts causally upstream of or within lipid catabolic process (occurs in adipocyte) [PMID 17693256]
- Bglap2 acts causally upstream of or within type B pancreatic cell proliferation [PMID 17693256]
- Bglap2 acts causally upstream of or within pancreas development [PMID 17693256]
- Bglap2 acts causally upstream of or within glucose homeostasis [PMID 17693256]
- Bglap2 acts causally upstream of or within positive regulation of insulin secretion [PMID 17693256]
Other statements:
- Bglap2 (located in extracellular region) [PMID 17693256]